EC 1.14.18.5: sphingolipid C4-monooxygenase (BRENDA)
Synonyms: bifunctional sphingolipid D4-desaturase/C4-hydroxylase, DES2, DHS hydroxylase, dihydroceramide hydrolase, dihydroceramide hydroxylase, LmjF_26_1670, SBH1, SBH2, SC4H, sphinganine C4-hydroxylase, sphinganine C4-monooxygenase, sphingolipid C4-hydroxylase, sphingolipid delta(4)-desaturase/C4-monooxygenase, sphingolipid hydroxylase, SUR2, Sur2p, SYR2, Syr2p
KEGG pathways: Sphingolipid metabolism
MetaCyc pathways: sphingolipid biosynthesis (plants); sphingolipid biosynthesis (yeast)

Sperling, P.; Ternes, P.; Moll, H.; Franke, S.; Zaehringer, U.; Heinz, E. Functional characterization of sphingolipid C4-hydroxylase genes from Arabidopsis thaliana (2001), FEBS Lett., 494, 90-94.
Organisms: Arabidopsis thaliana
Protein: SBH2 (Q9AST3)
Substrates and products: sphinganine + reduced acceptor + H+ + O2 -> phytosphinganine + acceptor + H2O
Cloning: expressed in a Saccharomyces cerevisiae sur2v-null mutant
Names used: sphingolipid C4-hydroxylase; SUR2; Sur2p

Mizutani, Y.; Kihara, A.; Igarashi, Y. Identification of the human sphingolipid C4-hydroxylase, hDES2, and its up-regulation during keratinocyte differentiation (2004), FEBS Lett., 563, 93-97.
Organisms: Homo sapiens
Protein: DEGS2 (Q6QHC5)
Substrates and products: dihydroceramide + reduced acceptor + H+ + O2 -> phytoceramide + acceptor + H2O; N-octanoyl-D-erythro-dihydrosphingosine + reduced acceptor + H+ + O2 -> ?; sphingosine + reduced acceptor + H+ + O2 -> phytosphingosine + acceptor + H2O
Function: physiological function (the enzyme plays an essential role in phytosphingolipid synthesis in human skin and other phytosphingolipid-containing tissues)
Expression: up-regulated (the enzyme is up-regulated during keratinocyte differentiation)
Source tissue: intestine; kidney; not detected in heart, liver, spleen, skeletal muscle, thymus or placenta; skin (highest expression in skin)
Subunits: x * 35000, FLAG3-tagged enzyme, SDS-PAGE; x * 41200, estimated from amino acid sequence
Molecular weight: 35000 Da (x * 35000, FLAG3-tagged enzyme, SDS-PAGE); 41200 Da (x * 41200, estimated from amino acid sequence)
Cloning: expressed in HEK-293 cells
Names used: DES2; dihydroceramide hydroxylase; sphingolipid C4-hydroxylase

Idkowiak-Baldys, J.; Grilley, M.; Takemoto, J. Sphingolipid C4 hydroxylation influences properties of yeast detergent-insoluble glycolipid-enriched membranes (2004), FEBS Lett., 569, 272-276.
Organisms: Saccharomyces cerevisiae
Function: physiological function (sphingolipid C4 hydroxylation by the enzyme influences properties of detergent-insoluble glycolipid-enriched membranes)
Cloning: expressed in Saccharomyces cerevisiae strain W303A
Names used: SUR2; SYR2

Haak, D.; Gable, K.; Beeler, T.; Dunn, T. Hydroxylation of Saccharomyces cerevisiae ceramides requires Sur2p and Scs7p (1997), J. Biol. Chem., 272, 29704-29710.
Organisms: Saccharomyces cerevisiae
Function: malfunction (deleting the SUR2 gene reduces hydroxylation of ceramides and suppresses Ca2+ sensitivity of csg2 mutants); physiological function (Sur2p is required for the hydroxylation of C-4 of the sphingoid moiety of ceramide. The enzyme is not essential for growth)
Names used: SUR2; Sur2p

Grilley, M.; Stock, S.; Dickson, R.; Lester, R.; Takemoto, J. Syringomycin action gene SYR2 is essential for sphingolipid 4-hydroxylation in Saccharomyces cerevisiae (1998), J. Biol. Chem., 273, 11062-11068.
Organisms: Saccharomyces cerevisiae, Saccharomyces cerevisiae W303C
Substrates and products: dihydroceramide + reduced acceptor + H+ + O2 -> ? [Saccharomyces cerevisiae, Saccharomyces cerevisiae W303C]; DL-erythro-dihydrosphingosine + reduced acceptor + H+ + O2 -> phytosphingosine + acceptor + H2O [Saccharomyces cerevisiae, Saccharomyces cerevisiae W303C]
Metals and ions: Iron (a diiron binding enzyme) [Saccharomyces cerevisiae]
Function: malfunction (yeast strains deficient in Syr2 lack the sphingoid long chain base phytosphingosine) [Saccharomyces cerevisiae]; physiological function (SYR2 is necessary for growth inhibition by the cyclic lipodepsipeptide syringomycin E. The SYR2 gene is required for the 4-hydroxylation reaction of sphingolipid long chain bases and is not essential for growth. SYR2 does not play a role in sterol biosynthesis) [Saccharomyces cerevisiae]
Localisation: membrane (integral membrane protein) [Saccharomyces cerevisiae]
Names used: DHS hydroxylase [Saccharomyces cerevisiae]; dihydroceramide hydrolase [Saccharomyces cerevisiae]; SUR2 [Saccharomyces cerevisiae]; SYR2 [Saccharomyces cerevisiae]; Syr2p [Saccharomyces cerevisiae]

Moreno-Perez, A.J.; Martinez-Force, E.; Garces, R.; Salas, J.J. Sphingolipid base modifying enzymes in sunflower (Helianthus annuus): cloning and characterization of a C4-hydroxylase gene and a new paralogous DELTA8-desaturase gene (2011), J. Plant Physiol., 168, 831-839.
Organisms: Helianthus annuus
Cloning: expressed in Saccharomyces cerevisiae strain Y03656
Names used: SC4H; sphingolipid hydroxylase

Bae, J.H.; Sohn, J.H.; Park, C.S.; Rhee, J.S.; Choi, E.S. Cloning and functional characterization of the SUR2/SYR2 gene encoding sphinganine hydroxylase in Pichia ciferrii (2004), Yeast, 21, 437-443.
Organisms: Wickerhamomyces ciferrii
Protein: Syr2 (Q6YGT5) (formerly Pichia ciferrii)
Substrates and products: sphinganine + reduced acceptor + H+ + O2 -> phytosphinganine + acceptor + H2O
Cloning: expressed in a Saccaromyces cerevisiae sur2-null mutant
Names used: sphinganine C4-hydroxylase; SUR2; SYR2 (gene name, synonym to SUR2)

Wright, B.S.; Snow, J.W.; OBrien, T.C.; Lynch, D.V. Synthesis of 4-hydroxysphinganine and characterization of sphinganine hydroxylase activity in corn (2003), Arch. Biochem. Biophys., 415, 184-192.
Organisms: Zea mays
Substrates and products: D-erythro-eicosasphinganine + NADH + H+ + O2 -> 4-hydroxyeicosasphinganine + NAD+ + H2O; D-erythro-sphinganine + NADH + H+ + O2 -> 4-hydroxysphinganine + NAD+ + H2O (product: free 4-hydroxysphinganine is produced in excised corn shoots by the direct hydroxylation of sphinganine and not from the breakdown of complex sphingolipids); D-erythro-sphinganine + NADPH + H+ + O2 -> 4-hydroxysphinganine + NADP+ + H2O; DL-threo-sphinganine is not an effective substrate. Individual ceramide species having 2-, 6-,8-, or 24-carbon fatty acyl chains amide-linked to sphinganine are hydroxylated with similar efficiency as free sphinganine; N-acetylsphinganine + NADPH + H+ + O2 -> N-acetyl-4-hydroxysphinganine + NADP+ + H2O; N-hexanoylsphinganine + NADPH + H+ + O2 -> N-hexanoyl-4-hydroxysphinganine + NADP+ + H2O; N-octanoylsphinganine + NADPH + H+ + O2 -> N-octanoyl-4-hydroxysphinganine + NADP+ + H2O
KM: 0.033 mM for NADPH (pH 6.5, 30°C); 0.058 mM for NADH (pH 6.5, 30°C); 0.06 mM for D-erythro-sphinganine (pH 6.5, 30°C)
Expression: up-regulated (sphinganine hydroxylase activity in microsomes isolated from corn shoots treated with fumonisin B1 increases more than 3fold compared to controls)
Localisation: endoplasmic reticulum (associated with endoplasmic reticulum)
Source tissue: shoot

Idkowiak-Baldys, J.; Takemoto, J.Y.; Grilley, M.M. Structure-function studies of yeast C-4 sphingolipid long chain base hydroxylase (2003), Biochim. Biophys. Acta, 1618, 17-24.
Organisms: Saccharomyces cerevisiae
Protein: SUR2 (P38992)
Substrates and products: dihydrosphingosine + NADPH + H+ + O2 -> phytosphingosine + NADP+ + H2O
Function: physiological function (C-4 hydroxylation of sphingolipids is important for the antifungal action of syringomycin E. Mutants with defects in C-4 hydroxylated sphingoid base biosynthesis are resistant to this antifungal agent)
Variants: D271T (98% of wild-type activity); F174L (complete loss of activity); H176A (complete loss of activity); H180A (complete loss of activity); H190A (complete loss of activity); H193A (complete loss of activity); H194A (complete loss of activity); H249A (complete loss of activity); H270A (complete loss of activity); H273A (complete loss of activity); H274A (complete loss of activity); L196W (complete loss of activity); the replacement of any one of conserved His residues of three histidine-rich motifs with an alanine eliminates hydroxylase activity in vivo and in vitro. Residues Phe 174, Asn 182, Ser 191, Leu 196, Pro 199, Asn 266, Tyr 269, Asp 271 and Gln 275 appear to be additionally important elements of the active site but their conversion into corresponding yeast DELTA7-sterol-C5(6)-desaturase Erg3p residues does not lead to a gain in desaturase activity; N182P (complete loss of activity); N266G (complete loss of activity); P199C (complete loss of activity); Q275L (complete loss of activity); S191K (99% of wild-type activity); Y269C (complete loss of activity)
Names used: sphingolipid C4-hydroxylase; SUR2

Ternes, P.; Franke, S.; Zaehringer, U.; Sperling, P.; Heinz, E. Identification and characterization of a sphingolipid delta 4-desaturase family (2002), J. Biol. Chem., 277, 25512-25518.
Organisms: Mus musculus
Protein: Degs2 (Q8R2F2) (bifunctional sphingolipid delta(4)-desaturase/C4-monooxygenase)
Substrates and products: sphinganine ceramide + 2 ferrocytochrome b5 + O2 + 2 H+ -> 4-hydroxysphinganine ceramide + 2 ferricytochrome b5 + H2O (product: plus (E)-sphing-4-enine ceramide, the (E)-sphing-4-enine/4-hydroxysphinganine ratio is 2.5:1)
Names used: DES2; sphingolipid delta(4)-desaturase/C4-monooxygenase

Vacchina, P.; Tripodi, K.E.; Escalante, A.M.; Uttaro, A.D. Characterization of bifunctional sphingolipid DELTA4-desaturases/C4-hydroxylases of trypanosomatids by liquid chromatography-electrospray tandem mass spectrometry (2012), Mol. Biochem. Parasitol., 184, 29-38.
Organisms: Leishmania major
Protein: LmjF_26_1670 (G3FCJ2) (Leishmania major has four genes occurring in tandem arrays, with at least three of them encoding active bifunctional enzymes)
Substrates and products: enzyme is a bifunctional sphingolipid DELTA4-desaturase/C4-hydroxylase, with the desaturase activity being one order of magnitude higher than the hydroxylase activity
Cloning: expression in Saccharomyces cerevisiae DELTAsur2 mutant
Names used: bifunctional sphingolipid D4-desaturase/C4-hydroxylase; LmjF_26_1670

Kurauchi, T.; Matsui, K.; Shimasaki, T.; Ohtsuka, H.; Tsubouchi, S.; Ihara, K.; Tani, M.; Aiba, H. Identification of sur2 mutation affecting the lifespan of fission yeast (2021), FEMS Microbiol. Lett., 368, 0000.
Organisms: Schizosaccharomyces pombe, Schizosaccharomyces pombe 972, Schizosaccharomyces pombe ATCC 24843
Protein: sur2 (O94298) [Schizosaccharomyces pombe, Schizosaccharomyces pombe 972, Schizosaccharomyces pombe ATCC 24843]
Natural substrates and products: dihydroceramide + 2 ferrocytochrome b5 + O2 + 2 H+ -> (4R)-4-hydroxysphinganine ceramide + 2 ferricytochrome b5 + H2O [Schizosaccharomyces pombe, Schizosaccharomyces pombe 972, Schizosaccharomyces pombe ATCC 24843]
Cofactors: cytochrome b5 [Schizosaccharomyces pombe]
Function: malfunction (the missense mutation in the sur2+ gene, which encodes a homolog of Saccharomyces cerevisiae sphingolipid C4-hydroxylase in fission yeast, causes the loss of sur2 function which results in an extended chronological lifespan. The effect of caloric restriction, a well-known signal for extending lifespan, is thought to be dependent on the sur2+ gene. The sur2-L1 mutation is almost a loss-of-function mutation) [Schizosaccharomyces pombe]; comparisons of composition of sphingolipids in wild-type and mutant cells [Schizosaccharomyces pombe]; physiological function (normal amount of Sur2 protein is required to maintain a normal lifespan, and that imbalance due to decreased or increased Sur2 activity may extend lifespan) [Schizosaccharomyces pombe]
Variants: the naturally occuring sur2-L1 mutation in the L1 mutant causes a long-lived phenotype, the sur2-L1 mutation is almost a loss-of-function mutation. Construction of a sur2-L1::kanR mutant. The wild-type and sur2DELTA mutant of Saccharomyces cerevisiae are used as controls for the composition of sphingolipids, comparisons of composition of sphingolipids in wild-type and mutant cells [Schizosaccharomyces pombe]
Temperature optimum: 30 °C (assay at) [Schizosaccharomyces pombe]
Cloning: gene sur2, genotyping, recombinant expression of GST-tagged enzyme in enzyme-deficient Schizosaccharomyces pombe strain JY333 [Schizosaccharomyces pombe]
Names used: sphingolipid C4-hydroxylase [Schizosaccharomyces pombe]; SUR2 [Schizosaccharomyces pombe]

Imamura, T.; Obata, C.; Yoneyama, K.; Ichikawa, M.; Ikura, A.; Mutsuro-Aoki, H.; Ishikawa, T.; Kawai-Yamada, M.; Sasaki, T.; Kusano, H.; Shimada, H. DSH5, a dihydrosphingosine C4 hydroxylase gene family member, shows spatially restricted expression in rice and is lethal when expressed ectopically (2018), Genes Genet. Syst., 93, 135-142.
Organisms: Oryza sativa Japonica Group
Protein: A0A0P0WU71
Natural substrates and products: dihydroceramide + 2 ferrocytochrome b5 + O2 + 2 H+ -> (4R)-4-hydroxysphinganine ceramide + 2 ferricytochrome b5 + H2O
Cofactors: cytochrome b5
Metals and ions: Fe2+ (required)
Function: evolution (Oryza sativa has two types of DSH homologues: general DSHs, namely DSH1, DSH2 and DSH4, and others that show spatial expression profiles, namely DSH3 and DSH5. The general DSHs exist in many plant species while homologues of DSH3 and DSH5 are found only in monocot plants. Phylogenetic analysis placed these DSHs in different clades that are evolutionarily divergent from those of the general DSHs); malfunction (DSH5, a dihydrosphingosine C4 hydroxylase gene family member, shows spatially restricted expression in rice and is lethal when expressed ectopically); physiological function (dC4 hydroxylase (DSH), a diiron-binding membrane enzyme, catalyzes the hydration of dihydrosphingosine and acyl-sphinganine to produce phytosphingosine and phytoceramide, respectively)
Source tissue: leaf (highest expression level); leaf (mainly); expression patterns of DSH isozymes in rice, overview; expression patterns of DSH isozymes in rice, and histochemic analysis of expression of DSH5 on the cellular level, overview; expression patterns of DSH isozymes in rice, no transcript of DSH3 is detected, overview; panicle (low expression level); panicle (very low expression level); root (moderate expression level); root (low expression level); root (higher expression level); seedling (moderate to higher expression level); seedling (low expression level); seedling (moderate to low expression level)
Variants: recombinant expression of Oryza sativa gene DSH1 in Saccharomyces cerevisiae sur2D mutant does not complement the mutant and does not lead to phytosphinganine production; recombinant expression of Oryza sative gene DSH5 in Saccharomyces cerevisiae sur2D mutant does not complement the mutant and does not lead to phytosphinganine production. Ectopic expression of DSH5 leads to a lethal phenotype. DSH5-overexpressing transformants show a dwarf phenotype and their mature leaves are small. Growth of the plants is severely reduced. Most of them stop gaining height, and die during the vegetative stage. Plant height of the DSH5 transformants is severely reduced; recombinant expression of Oryza sativa gene DSH4 in Saccharomyces cerevisiae sur2D mutant complements the mutant and leads to phytosphinganine production; recombinant expression of Oryza sativa gene DSH2 in Saccharomyces cerevisiae sur2D mutant complements the mutant and leads to phytosphinganine production
Cloning: gene DSH1, a conserved gene, DNA and amino acid sequence determination and analysis, sequence comparisons and phylogenetic analysis, quantitative real-time RT-PCR isozyme expression analysis; gene DSH2, a conserved gene, DNA and amino acid sequence determination and analysis, sequence comparisons and phylogenetic analysis, quantitative real-time RT-PCR isozyme expression analysis; gene DSH3, a monocot-specific gene, DNA and amino acid sequence determination and analysis, sequence comparisons and phylogenetic analysis, quantitative real-time RT-PCR isozyme expression analysis, no transcript of DSH3 is detected; gene DSH4, a conserved gene, DNA and amino acid sequence determination and analysis, sequence comparisons and phylogenetic analysis, quantitative real-time RT-PCR isozyme expression analysis; gene DSH5, a monocot-specific gene, DNA and amino acid sequence determination and analysis, sequence comparisons and phylogenetic analysis, quantitative real-time RT-PCR isozyme expression analysis, recombinant expression in Oryza sativa surD2 deletion mutant plants driven by the CaMV 35S promoter
Names used: dihydrosphingosine C4 hydroxylase; DSH; DSH1; DSH2; DSH3; DSH4; DSH5